tyrosine biosynthesis (PW000806)

Organism: Escherichia coli K-12 MG1655
Source: ECMDB

Reactions of these enzymes among the pathway's metabolites
1. Chorismate => Prephenate; enzyme: T-protein (tyrA)

Proteins
Aromatic-amino-acid aminotransferase (tyrB, b4054, P04693); Dehydroglycine synthase (thiH, b3990, P30140); Periplasmic AppA protein (appA, b0980, P07102); T-protein (tyrA, b2600, P07023); Uncharacterized protein YbjE (ybjE, b0874, P75826)

Metabolites
2-iminoacetate; 5'-Deoxyadenosine; Carbon dioxide; Chorismate; Hydrogen ion; L-Glutamate; L-Methionine; L-Tyrosine; NAD; NADH; NADP; NADPH; Oxoglutaric acid; Phosphate; Phosphotyrosine; Prephenate; Water; p-Cresol